SEMA5A
Organism: Homo sapiens
Protein name: Semaphorin-5A

Receptors in cell-cell communication lists:
PLXNB3 (Plexin-B3): listed by Baccin 2019 (via LIANA), CellChatDB (via LIANA), CellChatDB v2, CellPhoneDB (via LIANA), CellPhoneDB v5, CellTalkDB, Cellinker (via LIANA), ConnectomeDB2025, EMBRACE (via LIANA), HPMR (via LIANA), ICELLNET v2, LIANA consensus, LRdb, NicheNet v1, NicheNet v2, OmniPath ligrecextra, Ramilowski 2015, connectomeDB2020, iTALK; SEMA5 signalling; cell-cell contact; Signaling by Semaphorin; ligand-receptor; Semaphorin; plasma membrane ligand; inferred from the human pair; literature supported; stimulation; PMID 27533782, 15218527, 26633812
MET (Hepatocyte growth factor receptor): listed by CellTalkDB, EMBRACE (via LIANA), HPMR (via LIANA), LIANA consensus, LRdb, NicheNet v1, NicheNet v2, OmniPath ligrecextra, Ramilowski 2015, Raredon 2019, connectomeDB2020, iTALK; plasma membrane ligand; literature supported; stimulation; MET; PMID 15218527
PLXNA1 (Plexin-A1): listed by CellChatDB (via LIANA), CellChatDB v2, Cellinker (via LIANA), ConnectomeDB2025, LIANA consensus, NicheNet v2; SEMA5 signalling; cell-cell contact; inferred from the human pair; PMID 27533782, 25313870, 26633812
PLXNA3 (Plexin-A3): listed by CellChatDB (via LIANA), CellChatDB v2, Cellinker (via LIANA), LIANA consensus, NicheNet v2; SEMA5 signalling; cell-cell contact; PMID 27533782
PLXNA2 (Plexin-A2): listed by Cellinker (via LIANA), ConnectomeDB2025, NicheNet v2; inferred from the human pair; PMID 25313870
MET+PLXNB3: listed by Baccin 2019 (via LIANA)
PLXNB3+MET: listed by ICELLNET v2; Semaphorin; PMID 15218527